A drug

Properties
* Formula: C1546H2510N432O476S9
* Exact mass: 35032.2968
* Mol weight: 35053.6654
* Type: Peptide
* Source: Erwinia chrysanthemi
* Sequence: ADKLPNIVIL ATGGTIAGSA ATGTQTTGYK AGALGVDTLI NAVPEVKKLA NVKGEQFSNM ASENMTGDVV LKLSQRVNEL LARDDVDGVV ITHGTDTVEE SAYFLHLTVK SDKPVVFVAA MRPATAISAD GPMNLLEAVR VAGDKQSRGR GVMVVLNDRI GSARYITKTN ASTLDTFKAN EEGYLGVIIG NRIYYQNRID KLHTTRSVFD VRGLTSLPKV DILYGYQDDP EYLYDAAIQH GVKGIVYAGM GAGSVSVRGI AGMRKAMEKG VVVIRSTRTG NGIVPPDEEL PGLVSDSLNP AHARILLMLA LTRTSDPKVI QEYFHTY

Efficacy
* Antineoplastic

This drug is Crisantaspase (JAN/INN).
KEGG drug D10517
Also called: Enrylaze (TN); Erwinase (TN)

Classification
* Anatomical Therapeutic Chemical (ATC) classification > L ANTINEOPLASTIC AND IMMUNOMODULATING AGENTS > L01 ANTINEOPLASTIC AGENTS > L01X OTHER ANTINEOPLASTIC AGENTS > L01XX Other antineoplastic agents > L01XX02 Asparaginase
* Therapeutic category of drugs in Japan > 4  Agents affecting cellular function > 42  Antineoplastics > 429  Miscellaneous > 4291  Other Antitumors
* New drug approvals in Europe [br08329.html] > European public assessment reports (EPAR) authorised medicine
* New drug approvals in Japan [br08318.html] > Drugs with new active ingredients
* New drug approvals in the USA, Europe and Japan [br08328.html] > Approval dates by FDA, EMA and PMDA

Comment
* Therapeutic category: 4291
* ATC code: L01XX02
* Product: D10517<JP>

Cross-references
* PubChem: 172232610
